Pathway figure: Loss of Ffar4 is associated with decreased AMPK signaling and increased cellular senescence in the infarcted myocardium
Paper: Free fatty acid receptor 4 in cardiac myocytes ameliorates ischemic cardiomyopathy. Michael J. Zhang, et al. bioRxiv. 2024 Apr 15;NA(NA). PMC11042222, F4
Automatic matches of the figure's words to Homo sapiens gene names (unchecked): POC1A, CIDEA, FAS, INS, HLA-G, CD82, PTEN, MRE11, RAD50, ATM, ATR, CDK2, CDK4, GATA4, MCU, TRPV4

Caption: Kyoto Encyclopedia of Genes and Genomes (KEGG) pathway analysis of the top 3,000 differentially expressed genes comparing the infarcted myocardium from WT and Ffar4KO hearts was performed using Pathview.29 (A) The AMPK Signaling pathway was downregulated in the Ffar4KO infarcted myocardium. Downregulated genes included. Ampk, Adra1a, Pgc1α, Acc2, Cpt1, Pfk2, and Fbp. (B) The Cellular Senescence pathway was upregulated in the Ffar4KO infarcted myocardium. Upregulated genes included: Tgfb, Igfbp3, Pai-1 (all 3 part of the senescence associated secretory pathway, SASP), as well as, p15, p21, CycA, CycB, CycD, Cdk1, Cd64/6, Gadd45, CaM, Ras, E2F, FoxM1, and B-Myb
